RHEA:21268: berberine reductase

Enzyme classification: EC 1.5.1.31, berberine reductase
Equation: (R)-canadine + 2 NADP(+) = berberine + 2 NADPH + H(+)
Participants:
- (R)-canadine: CHEBI:18146; formula C20H21NO4, charge 0; SMILES COc1ccc2c(c1OC)CN1CCc3cc4c(cc3[C@H]1C2)OCO4
- 2 x NADP(+) [NADP(3−)]: CHEBI:58349; formula C21H25N7O17P3, charge -3; SMILES NC(=O)c1ccc[n+]([C@@H]2O[C@H](COP(=O)([O-])OP(=O)([O-])OC[C@H]3O[C@@H](n4cnc5c(N)ncnc54)[C@H](OP(=O)([O-])[O-])[C@@H]3O)[C@@H](O)[C@H]2O)c1
- berberine: CHEBI:16118; formula C20H18NO4, charge 1; SMILES COc1ccc2cc3[n+](cc2c1OC)CCc1cc2c(cc1-3)OCO2
- H(+) [hydron]: CHEBI:15378; formula H, charge 1; SMILES [H+]
- 2 x NADPH [NADPH(4−)]: CHEBI:57783; formula C21H26N7O17P3, charge -4; SMILES NC(=O)C1=CN([C@@H]2O[C@H](COP(=O)([O-])OP(=O)([O-])OC[C@H]3O[C@@H](n4cnc5c(N)ncnc54)[C@H](OP(=O)([O-])[O-])[C@@H]3O)[C@@H](O)[C@H]2O)C=CC1
Reaction SMILES (left to right): [H][C@]12CC3=C(CN1CCC1=C/C4=C(\C=C/12)OCO4)C(OC)=C(OC)C=C3.NC(=O)C1=CC=C[N+]([C@@H]2O[C@H](COP(=O)([O-])OP(=O)([O-])OC[C@H]3O[C@@H](N4C=NC5=C4N=CN=C5N)[C@H](OP(=O)([O-])[O-])[C@@H]3O)[C@@H](O)[C@H]2O)=C1.NC(=O)C1=CC=C[N+]([C@@H]2O[C@H](COP(=O)([O-])OP(=O)([O-])OC[C@H]3O[C@@H](N4C=NC5=C4N=CN=C5N)[C@H](OP(=O)([O-])[O-])[C@@H]3O)[C@@H](O)[C@H]2O)=C1>>COC1=C(OC)C2=C\[N+]3=C(\C=C/2C=C1)C1=C\C2=C(/C=C\1CC3)OCO2.NC(=O)C1=CN([C@@H]2O[C@H](COP(=O)([O-])OP(=O)([O-])OC[C@H]3O[C@@H](N4C=NC5=C4N=CN=C5N)[C@H](OP(=O)([O-])[O-])[C@@H]3O)[C@@H](O)[C@H]2O)C=CC1.NC(=O)C1=CN([C@@H]2O[C@H](COP(=O)([O-])OP(=O)([O-])OC[C@H]3O[C@@H](N4C=NC5=C4N=CN=C5N)[C@H](OP(=O)([O-])[O-])[C@@H]3O)[C@@H](O)[C@H]2O)C=CC1.[H+]
Status: approved, chemically balanced.
Gene Ontology function: GO:0050623 berberine reductase activity
Cross-references: MetaCyc 1.5.1.31-RXN; KEGG R07169
Comment: Published in: Bauer, W. and Zenk, M.H. Formation of (R)-configurated tetrahydroprotoberberine alkaloids in vivo and in vitro. Tetrahedron Lett. 32 (1991) 487–490.
